Regulon: GlcC regulon
Species: Marinobacter aqueolei
Database: RegPrecise 3
Biological process: Glycolate utilization
Effector: Glycolate
Regulator family: GntR/Others
Regulator locus tag: Maqu_3306
Regulog: GlcC - Oceanospirillales/Alteromonadales
Regulator type: Transcription factor
Regulation mode: repressor (activator)
Size: 5 genes in 2 operons
Method: comparative genomics reconstruction; positions are relative to the first gene's start codon

Regulated operons:
Operon glcC
  Sites: TACTGGTCCGACCAGTT at -140 (score 6); AACTGGTCAGACCAGCA at -25 (score 5.6)
  glcC (Maqu_3306): Glycolate utilization operon transcriptional activator GlcC
Operon glcG-glcD-glcE-glcF
  Sites: TGCTGGTCTGACCAGTT at -215 (score 5.6); AACTGGTCGGACCAGTA at -100 (score 6)
  glcG (Maqu_3305): Hypothetical protein GlcG in glycolate utilization operon
  glcD (Maqu_3304): Glycolate dehydrogenase (EC 1.1.99.14), subunit GlcD
  glcE (Maqu_3303): Glycolate dehydrogenase (EC 1.1.99.14), FAD-binding subunit GlcE
  glcF (Maqu_3302): Glycolate dehydrogenase (EC 1.1.99.14), iron-sulfur subunit GlcF
